# Hsd17b1, hydroxysteroid (17-beta) dehydrogenase 1 (Mus musculus)

Lipid-related gene in the LIPID MAPS Proteome Database (LMP000057). Gene ID 15485. UniProt P51656.

Synonyms: 17HSDB1; 17beta-HSD; E2DH; Hsd17ba
Map Location: 11 D 11 64.17 cM
EC Number: 1.1.1.62
Catalytic Activity: 17-beta-estradiol + NAD(P)(+) = estrone + NAD(P)H.
Function: Favors the reduction of estrogens and androgens. Uses preferentially NADH.
Pathway: Steroid biosynthesis; estrogen biosynthesis.
Similarity: Belongs to the short-chain dehydrogenases/reductases (SDR) family. {ECO:0000305}.
Subcellular Location: Cytoplasm.
Subunit: Homodimer. {ECO:0000250}.
KEGG pathways: Ovarian steroidogenesis; Steroid hormone biosynthesis
GO function: estradiol 17-beta-dehydrogenase activity (IEA)
GO process: bone development (IEA); cellular response to metal ion (IEA); estrogen biosynthetic process (IEA); testosterone biosynthetic process (IEA)
GO component: cytosol (IEA); nuclear membrane (IEA)
Domains: 17beta-dehydrogenase; Glucose/ribitol dehydrogenase; NAD(P)-binding domain; Short-chain dehydrogenase/reductase SDR; Short-chain dehydrogenase/reductase, conserved site